Organism: Schizosaccharomyces pombe
Source: Gene Ontology annotations (PomBase)

Targets (1):
- wsc1 (SPBC30B4.01c), transmembrane receptor Wsc1: target of dolichyl-phosphate-mannose-protein mannosyltransferase activity, mutant phenotype, PMID 15948957

Protein: ogm2
Regulator gene: SPAPB1E7.09, protein O-mannosyltransferase Ogm2
